torso signaling pathway (D.mel)
Organism: Drosophila melanogaster
Type: Gene Ontology causal activity model

Activities in causal order:
1. receptor ligand activity, enabled by trk [PMID 28087630]
   occurs in: extracellular region [PMID 28087630]
   part of: torso signaling pathway [PMID 28087630]
   directly positively regulates (+) step 6 (tor transmembrane receptor protein tyrosine kinase activity) [PMID 28087630]

2. activity of tsl [GO_REF:0000015]
   occurs in: extracellular region [FB:FBrf0147043, PMID 11959840]
   part of: torso signaling pathway [FB:FBrf0052655, PMID 2385293]
   is causally upstream of, positive effect (+) step 6 (tor transmembrane receptor protein tyrosine kinase activity) [GO_REF:0000015]

3. activity of clos [GO_REF:0000015]
   occurs in: extracellular region [FB:FBrf0211365, PMID 20457146]
   part of: torso signaling pathway [FB:FBrf0211365, PMID 20457146]
   is causally upstream of, positive effect (+) step 6 (tor transmembrane receptor protein tyrosine kinase activity) [PMID 20457146]

4. activity of fs(1)M3 [GO_REF:0000015]
   occurs in: external side of plasma membrane [FB:FBrf0147043, PMID 11959840]
   part of: torso signaling pathway [FB:FBrf0100772, PMID 9510028]
   is causally upstream of, positive effect (+) step 6 (tor transmembrane receptor protein tyrosine kinase activity) [PMID 20457146]

5. activity of fs(1)N [GO_REF:0000015]
   occurs in: external side of plasma membrane [FB:FBrf0147043, PMID 11959840]
   part of: torso signaling pathway [FB:FBrf0100772, PMID 9510028]
   is causally upstream of, positive effect (+) step 6 (tor transmembrane receptor protein tyrosine kinase activity) [PMID 20457146]

6. transmembrane receptor protein tyrosine kinase activity, enabled by tor [PMID 8423783]
   occurs in: plasma membrane [PMID 28087630]
   part of: torso signaling pathway [PMID 8423783]
   directly positively regulates (+) step 9 (Shc receptor tyrosine kinase binding) [PMID 23732470, PMID 8423783]; step 7 (csw transmembrane receptor protein tyrosine kinase adaptor activity) [PMID 8423783]

7. transmembrane receptor protein tyrosine kinase adaptor activity, enabled by csw [PMID 10882065]
   occurs in: cytoplasm [PMID 1638629]
   part of: torso signaling pathway [PMID 10882065]
   directly positively regulates (+) step 8 (drk phosphotyrosine residue binding) [PMID 9885560]

8. phosphotyrosine residue binding, enabled by drk [PMID 9885560]
   occurs in: cytoplasm [PMID 25294944]
   part of: torso signaling pathway [PMID 9885560]
   directly positively regulates (+) step 11 (Ras85D GTP binding) [PMID 8462098]

9. receptor tyrosine kinase binding, enabled by Shc [GO_REF:0000033]
   part of: torso signaling pathway [PMID 10882065]
   directly positively regulates (+) step 10 (Sos guanyl-nucleotide exchange factor activity) [PMID 23732470]

10. guanyl-nucleotide exchange factor activity, enabled by Sos [PMID 7725106]
   occurs in: extrinsic component of cytoplasmic side of plasma membrane [PMID 17114045]
   part of: torso signaling pathway [PMID 8458578]
   directly positively regulates (+) step 11 (Ras85D GTP binding) [PMID 24530508]

11. GTP binding, enabled by Ras85D [GO_REF:0000033]
   part of: torso signaling pathway [PMID 15723799]
   directly positively regulates (+) step 12 (Ras85D protein serine/threonine kinase activator activity) [PMID 24530508]

12. protein serine/threonine kinase activator activity, enabled by Ras85D [PMID 16600912]
   input: Raf [PMID 16600912]
   part of: torso signaling pathway [PMID 20008569]
   directly positively regulates (+) step 13 (Raf MAP kinase kinase kinase activity) [PMID 16600912]

13. MAP kinase kinase kinase activity, enabled by Raf [PMID 18494562]
   input: Dsor1 [PMID 18494562]
   occurs in: cytoplasm [GO_REF:0000024]
   part of: torso signaling pathway [PMID 20008569]
   directly positively regulates (+) step 14 (Dsor1 MAP kinase kinase activity)

14. MAP kinase kinase activity, enabled by Dsor1 [PMID 28166211]
   input: rl [PMID 28166211]
   part of: torso signaling pathway [PMID 28166211]
   directly positively regulates (+) step 15 (rl MAP kinase activity) [PMID 28166211]

15. MAP kinase activity, enabled by rl [FB:FBrf0072711, PMID 8047146]
   input: gro [PMID 18216172]; cic [PMID 27601662]
   occurs in: cytosol [FB:FBrf0057542, PMID 1378625]
   part of: torso signaling pathway [FB:FBrf0068431, PMID 8124723]
   directly negatively regulates (-) step 17 (gro transcription corepressor activity) [FB:FBrf0072711, PMID 8047146]; step 16 (cic DNA-binding transcription repressor activity, RNA polymerase II-specific) [FB:FBrf0246880, PMID 27601662]

16. DNA-binding transcription repressor activity, RNA polymerase II-specific, enabled by cic [FB:FBrf0246880, PMID 27601662]
   occurs in: nucleus [FB:FBrf0125241, PMID 10652276]
   part of: torso signaling pathway [FB:FBrf0219625, PMID 23048183]

17. transcription corepressor activity, enabled by gro [FB:FBrf0104944, PMID 9783586]
   occurs in: nucleus [GO_REF:0000033]
   part of: torso signaling pathway [FB:FBrf0214255, PMID 21683597]

Gene products: Dsor1, Raf, Ras85D, Shc, Sos, cic, clos, csw, drk, fs(1)M3, fs(1)N, gro, rl, tor, trk, tsl